Type: complex
Organism: Homo sapiens

Targets:
[this complex] up-regulates Translational_regulation (phenotype) (indirect). PMID 30459806
[this complex] is a component of 48S_initiation_complex (complex). PMID 35489072

Regulator: eIF4F_complex
Identifier: SIGNOR-C44
Members: EIF4E, EIF4G1, EIF4A2